# alanine racemase
KEGG ortholog K01775
Symbol: alr
EC: 5.1.1.1

Reactions catalysed
* L-Alanine <=> D-Alanine (R00401)

Pathways
* D-Amino acid metabolism (map00470)
* Metabolic pathways (map01100)
* Vancomycin resistance (map01502)

Functional classification
* KEGG Orthology (KO) > Brite Hierarchies > Protein families: metabolism > Peptidoglycan biosynthesis and degradation proteins
* Enzymes > 5. Isomerases > 5.1  Racemases and epimerases > 5.1.1  Acting on amino acids and derivatives > 5.1.1.1  alanine racemase
* Peptidoglycan biosynthesis and degradation proteins > Precursor biosynthesis > Racemase

Genes in model organisms
* Escherichia coli K-12 MG1655: dadX, alr
* Bacillus subtilis subsp. subtilis 168: alrA, alrB
* Schizosaccharomyces pombe (fission yeast): alr1, alr2
* Mycobacterium tuberculosis H37Rv: alr
* Pseudomonas aeruginosa PAO1: alr, dadX
* Synechocystis sp. PCC 6803: alr

Cross-references
* COG: COG0787
* GO: 0008784

References
* Wu D et al. Residues Asp164 and Glu165 at the substrate entryway function potently in substrate orientation of alanine racemase from E. coli: Enzymatic characterization with crystal structure analysis. Protein Sci 17:1066-76 (2008) doi:10.1110/ps.083495908
